Curated chemical-gene interactions, Comparative Toxicogenomics Database
Organism: Homo sapiens

Interactions in context:
- [the compound co-treated with osteum] results in increased expression of GCLM mRNA (PMID 38631510)

Compound: Prothionamide (MeSH D011515)
